One subsystem of iAPECO1_1312, a genome-scale metabolic model of Escherichia coli APEC O1: 9 reactions and 8 genes.

1. Aminoacetone:oxygen oxidoreductase(deaminating)(flavin-containing), EC 1.4.3.4, 1.4.3.21, 1.4.3.6
   Aminoacetone + H2O + O2 => Hydrogen peroxide + Methylglyoxal + Ammonium  (cytosol)

2. Aldose reductase (methylglyoxal), EC 1.1.1.-
   H+ + Methylglyoxal + NADPH => Acetol cytosol + NADP+  (cytosol)
   Genes: APECO1_RS17490 or APECO1_RS01090 or APECO1_RS09540 or APECO1_RS17435

3. Glyoxalase III, EC 4.2.1.130
   H2O + Methylglyoxal => H+ + D-Lactate  (cytosol)

4. L-Lactaldehyde:NADP+ 1-oxidoreductase, EC 1.1.1.283, 1.2.1.49
   H+ + Methylglyoxal + NADPH => L-Lactaldehyde + NADP+  (cytosol)

5. Lactoylglutathione lyase, EC 4.4.1.5
   Reduced glutathione + Methylglyoxal => (R)-S-Lactoylglutathione  (cytosol)
   Genes: APECO1_RS08860

6. Hydroxyacylglutathione hydrolase, EC 3.1.2.6
   H2O + (R)-S-Lactoylglutathione => Reduced glutathione + H+ + D-Lactate  (cytosol)
   Genes: APECO1_RS01115

7. D-Lactaldehyde:NAD+ 1-oxidoreductase, EC 1.1.1.79, 1.1.1.78
   H+ + Methylglyoxal + NADH => D-Lactaldehyde + NAD+  (cytosol)
   Genes: gldA

8. Lacaldehyde reductase (R-propane-1,2-diol forming), EC 1.1.1.77
   H+ + D-Lactaldehyde + NADH <=> (R)-Propane-1,2-diol + NAD+  (cytosol)

9. Methylglyoxal synthase, EC 4.2.3.3
   Dihydroxyacetone phosphate => Methylglyoxal + Phosphate  (cytosol)
   Genes: APECO1_RS04900

Subsystem: Methylglyoxal Metabolism